Regulator: CEBPZ (CCAAT enhancer binding protein zeta)
Species: Homo sapiens
Database: CollecTRI2
Regulator class: DNA-binding transcription factor
Content: signed links from curated resources and from text mining of abstracts (ExTRI2); counts in brackets are statements of an increase or a decrease

Activated targets (44):
- APC (APC regulator of Wnt signaling pathway): ExTRI2, TRRUST (3 up, 0 down); PMID 15087381
- BIRC5 (baculoviral IAP repeat containing 5): ExTRI2; PMID 34638823
- CALCR (calcitonin receptor): ExTRI2; PMID 25317201
- CDC25C (cell division cycle 25C): ExTRI2 (2 up, 0 down); PMID 9806152, 10747986
- CDK1 (cyclin dependent kinase 1): ExTRI2 (5 up, 0 down); PMID 9806152, 10438472
- CDK4 (cyclin dependent kinase 4): ExTRI2, NTNU Curated (2 up, 0 down); PMID 10851069
- CDKN1A (cyclin dependent kinase inhibitor 1A): ExTRI2, NTNU Curated (1 up, 1 down); PMID 12534345, 19179305
- COL1A1 (collagen type I alpha 1 chain): ExTRI2; PMID 14613485, 12881530, 16575855
- COL1A2 (collagen type I alpha 2 chain): ExTRI2, TRRUST; PMID 8910550, 2043139
- COL5A1 (collagen type V alpha 1 chain): ExTRI2; PMID 15246108
- CP (ceruloplasmin): ExTRI2, NTNU Curated (2 up, 0 down); PMID 10933728, 9628332
- CSF1 (colony stimulating factor 1): ExTRI2; PMID 7969146
- CSF1R (colony stimulating factor 1 receptor): ExTRI2; PMID 16185474, 9209363, 19179305
- DLX3 (distal-less homeobox 3): ExTRI2; PMID 10473625
- DNAJB1P1 (DNAJB1 pseudogene 1): ExTRI2; PMID 11306579
- E2F1 (E2F transcription factor 1): ExTRI2; PMID 10660616
- EZH2 (enhancer of zeste 2 polycomb repressive complex 2 subunit): ExTRI2; PMID 18410541
- FAS (Fas cell surface death receptor): NTNU Curated; PMID 11530940
- FASN (fatty acid synthase): ExTRI2; PMID 11530940
- GATA4 (GATA binding protein 4): ExTRI2; PMID 21084315
- GLA (galactosidase alpha): ExTRI2; PMID 9862705
- GZMB (granzyme B): ExTRI2, TRRUST (3 up, 0 down); PMID 9857074, 7624346
- HAVCR2 (hepatitis A virus cellular receptor 2): ExTRI2; PMID 35494006
- HSPA4 (heat shock protein family A (Hsp70) member 4): ExTRI2, GOA (10 up, 2 down); PMID 2247079, 3561411, 8418500, 10446203, 11306579, 16264274, 9498488, 1534142 and 1 more
- HSPA5 (heat shock protein family A (Hsp70) member 5): ExTRI2 (5 up, 0 down); PMID 7891720, 8910550, 9498488
- IL2RA (interleukin 2 receptor subunit alpha): ExTRI2 (2 up, 0 down); PMID 31171000
- IL3 (interleukin 3): ExTRI2; PMID 8662845
- INSM1 (INSM transcriptional repressor 1): ExTRI2; PMID 10064064
- JCHAIN (joining chain of multimeric IgA and IgM): ExTRI2; PMID 19735751
- JUNB (JunB proto-oncogene, AP-1 transcription factor subunit): ExTRI2; PMID 11602259
- KIT (KIT proto-oncogene, receptor tyrosine kinase): ExTRI2 (2 up, 0 down); PMID 25612891, 19424569
- MMP11 (matrix metallopeptidase 11): ExTRI2 (3 up, 0 down); PMID 8764076, 9971797, 7707514
- MPO (myeloperoxidase): ExTRI2 (3 up, 0 down); PMID 8960105, 9271390, 8035830, 8631821, 19179305, 12032776
- PCDH10 (protocadherin 10): ExTRI2; PMID 21237250
- PCGF2 (polycomb group ring finger 2): ExTRI2; PMID 18410541
- PXN (paxillin): ExTRI2; PMID 17413041
- SLC22A6 (solute carrier family 22 member 6): ExTRI2; PMID 31724834
- SLC40A1 (solute carrier family 40 member 1): ExTRI2; PMID 30852438
- THBS1 (thrombospondin 1): ExTRI2, HTRI; PMID 18275041
- TIMP1 (TIMP metallopeptidase inhibitor 1): ExTRI2; PMID 1634117
- TP53 (tumor protein p53): ExTRI2; PMID 9834241
- TPH2 (tryptophan hydroxylase 2): ExTRI2; PMID 9645961
- TPSB2 (tryptase beta 2): ExTRI2; PMID 10467408
- TRIM40 (tripartite motif containing 40): ExTRI2; PMID 15516209

Repressed targets (7):
- ACHE (acetylcholinesterase (Yt blood group)): ExTRI2 (1 up, 1 down); PMID 17728068
- ADARB1 (adenosine deaminase RNA specific B1): ExTRI2; PMID 36796022
- COL11A1 (collagen type XI alpha 1 chain): ExTRI2, HTRI, TRRUST, DoRothEA_A (1 up, 2 down); PMID 12805369
- FAM3B (FAM3 metabolism regulating signaling molecule B): ExTRI2; PMID 21076613
- MLH1 (mutL homolog 1): ExTRI2, HTRI, TRRUST, DoRothEA_A (1 up, 2 down); PMID 11704838
- RUNX1 (RUNX family transcription factor 1): ExTRI2; PMID 25612891
- SPI1 (Spi-1 proto-oncogene): ExTRI2; PMID 34010414

Targets with no sign in the literature, given a positive sign by the database's default rules (25):
- ABO (ABO, alpha 1-3-N-acetylgalactosaminyltransferase and alpha 1-3-galactosyltransferase): ExTRI2; PMID 9325321, 22166503
- ALB (albumin): ExTRI2; PMID 2266139, 2196566
- CAT (catalase): ExTRI2; PMID 12659863
- CD200 (CD200 molecule): ExTRI2; PMID 25543469
- CDKN2B (cyclin dependent kinase inhibitor 2B): ExTRI2; PMID 17283131
- CEBPA (CCAAT enhancer binding protein alpha): ExTRI2; PMID 19179305
- CEBPD (CCAAT enhancer binding protein delta): ExTRI2; PMID 19179305
- COL5A3 (collagen type V alpha 3 chain): ExTRI2, NTNU Curated; PMID 15316020, 20424664
- CSF2 (colony stimulating factor 2): ExTRI2; PMID 8809409, 10799531
- DSPP (dentin sialophosphoprotein): ExTRI2; PMID 15292199
- ELANE (elastase, neutrophil expressed): ExTRI2; PMID 8035830
- FCER2 (Fc epsilon receptor II): ExTRI2; PMID 9420275
- FOSL2 (FOS like 2, AP-1 transcription factor subunit): ExTRI2; PMID 27859852
- GFI1 (growth factor independent 1 transcriptional repressor): ExTRI2; PMID 19179305
- HMGCS2 (3-hydroxy-3-methylglutaryl-CoA synthase 2): ExTRI2; PMID 9430668
- ITGAL (integrin subunit alpha L): ExTRI2; PMID 10882733
- MME (membrane metalloendopeptidase): ExTRI2; PMID 9166856
- MMP13 (matrix metallopeptidase 13): ExTRI2; PMID 17158955
- MTAP (methylthioadenosine phosphorylase): ExTRI2; PMID 15535799
- PDLIM7 (PDZ and LIM domain 7): NTNU Curated; PMID 9420275
- POTEF (POTE ankyrin domain family member F): ExTRI2; PMID 2266139
- S100A4 (S100 calcium binding protein A4): ExTRI2; PMID 11504871
- SOX9 (SRY-box transcription factor 9): ExTRI2, HTRI, TRRUST, NTNU Curated, DoRothEA_A; PMID 15908194
- SPP1 (secreted phosphoprotein 1): ExTRI2; PMID 18049863
- TBP (TATA-box binding protein): ExTRI2; PMID 2040615
